Reaction: Sodium DL-lactate (MNXM681463) [side 1] = Sodium DL-lactate (MNXM681463) [side 2]
Mass and charge balanced. Transport between compartments.

The same reaction in each source database:
- ModelSEED: Sodium DL-lactate [inside] = Sodium DL-lactate [outside]

Names: TrnRxn_cpd30722

Source identifiers: ModelSEED rxn39145
MetaNetX MNXR182752
